Pathway figure: Functional interaction network analysis
Paper: AF1q inhibited T cell attachment to breast cancer cell by attenuating Intracellular Adhesion Molecule-1 expression. Jino Park, et al. J Cancer Metastasis Treat. 2019;5:17. PMC6623974, Figure 2
Text mining of the figure suggests these Homo sapiens genes: ICAM1, SHH, PTCH1, GLI2, PDGFRB, PLAUR, VCAM1, CCL2, TRAF2

Caption: Functional interaction network analysis. A: 1,485 significantly selected genes were further analyzed for pathway process using Metacore. Top 40 network objects were, then, used for building direct interactions. ICAM-1 is directly linked with most genes and positioned at the end of the pathways. Red line represents suppression, blue line represents activation; B: RNA-seq shows that expression level of ICAM-1 is drastically decreased in MDA-MB-231LN cell line compared to MDA-MB-231
